Organism: Rhizobium johnstonii (strain DSM 114642 / LMG 32736 / 3841) (Rhizobium leguminosarum bv. viciae)

Sub-pathway: L-threonine from L-aspartate
Step 4 of 5: Homoserine kinase, gene thrB (RL1031), UniProt Q1MKH7, EC 2.7.1.39
  L-homoserine + ATP = O-phospho-L-homoserine + ADP + H(+) [RHEA:13985]
  Evidence for the pathway: by sequence model

Pathway: L-threonine biosynthesis (amino-acid biosynthesis) in Rhizobium johnstonii (strain DSM 114642 / LMG 32736 / 3841) (Rhizobium leguminosarum bv. viciae).
